NLRP2
Organism: Homo sapiens
Identifier: Q9NX02
Protein name: NACHT, LRR and PYD domains-containing protein 2

Regulation collected from pathway and interaction resources:
CASP1 (Caspase-1) inhibits NLRP2 [InnateDB, Macrophage; PMID 15030775, 23625868, 11051551, 11432859, 11536016, 15190255, 15383541, 15456791, 17382568]
CARD17P (Putative caspase recruitment domain-containing protein 17P) inhibits NLRP2 [Macrophage; PMID 11051551, 11432859, 11536016, 15383541]
CARD18 (Caspase recruitment domain-containing protein 18) inhibits NLRP2 [Macrophage; PMID 11051551, 11432859, 11536016, 15383541]
COP1 (E3 ubiquitin-protein ligase COP1) inhibits NLRP2 [Macrophage; PMID 11051551, 11432859, 11536016, 15383541]
LMX1B (LIM homeobox transcription factor 1-beta) induces transcription of NLRP2 [TRRUST, DoRothEA confidence D; PMID 10767331]
NFKB1 complex induces transcription of NLRP2 [ExTRI, TRRUST; PMID 18056399]
NFKB1 (Nuclear factor NF-kappa-B p105 subunit) induces transcription of NLRP2 [TRRUST, DoRothEA confidence D; PMID 18056399]
NFKB1+NFKB2 complex induces transcription of NLRP2 [ExTRI, TRRUST; PMID 18056399]
NFKB1+REL complex induces transcription of NLRP2 [ExTRI, TRRUST; PMID 18056399]
NFKB1+RELA complex induces transcription of NLRP2 [ExTRI, TRRUST; PMID 18056399]
NFKB1+RELB complex induces transcription of NLRP2 [ExTRI, TRRUST; PMID 18056399]
NFKB2 complex induces transcription of NLRP2 [ExTRI, TRRUST; PMID 18056399]
NFKB2+REL complex induces transcription of NLRP2 [ExTRI, TRRUST; PMID 18056399]
NFKB2+RELA complex induces transcription of NLRP2 [ExTRI, TRRUST; PMID 18056399]
NFKB2+RELB complex induces transcription of NLRP2 [ExTRI, TRRUST; PMID 18056399]
REL complex induces transcription of NLRP2 [ExTRI, TRRUST; PMID 18056399]
RELA complex induces transcription of NLRP2 [ExTRI, TRRUST; PMID 18056399]
RELA (Transcription factor p65) induces transcription of NLRP2 [ExTRI, TRRUST, DoRothEA confidence D; PMID 18056399]
RELA+RELB complex induces transcription of NLRP2 [ExTRI, TRRUST; PMID 18056399]
RELB complex induces transcription of NLRP2 [ExTRI, TRRUST; PMID 18056399]
REL+RELA complex induces transcription of NLRP2 [ExTRI, TRRUST; PMID 18056399]
REL+RELB complex induces transcription of NLRP2 [ExTRI, TRRUST; PMID 18056399]
Binding partners, no direction known: CARD8 [HPRD, InnateDB, Macrophage; PMID 15030775, 15456791]; PYCARD [DeathDomain, HINT, InnateDB, Macrophage; PMID 15030775, 15456791, 23625868, 17382568]; PYDC2 [DeathDomain, HPRD, IntAct; PMID 17178784]; SUGT1 [HINT, InnateDB; PMID 17420470, 17435760]

Intercellular roles and location: intracellular, receptor